Dihydroaustrasulfone Alcohol in regulating PDGF-BB-induced VSMC proliferation and migration
Anti-Restenotic Roles of Dihydroaustrasulfone Alcohol Involved in Inhibiting PDGF-BB-Stimulated Proliferation and Migration of Vascular Smooth Muscle Cells. Pei-Chuan Li, et al. Mar Drugs. 2015 May;13(5):3046-3060. PMC4446617, F7

Schematic representation of the potential mechanisms of Dihydroaustrasulfone Alcohol in regulating PDGF-BB-induced VSMC proliferation and migration. PDGF-BB, platelet-derived growth factor-BB; ERK/MAPK, extracellular signal-regulated kinase/mitogen-activated protein kinase; PI3K/AKT, phosphoinositide-3-kinase/protein kinase B; STAT3, signal transducer and activator of transcription 3; MMP2/MMP9, matrix metalloproteinases 2/9; VSMC, vascular smooth muscle cell. Red arrow: regulation signaling pathways. Black arrow: inhibit signaling pathway.
